Reaction catalysed:
- a 2'-deoxyribonucleoside + a ribonucleoside 5'-phosphate = a ribonucleoside + a 2'-deoxyribonucleoside 5'-phosphate
Rhea reactions: a 2'-deoxyribonucleoside + a ribonucleoside 5'-phosphate = a ribonucleoside + a 2'-deoxyribonucleoside 5'-phosphate (RHEA:19961)
Cofactors recorded on its proteins: Mg(2+) (9)

Swiss-Prot proteins (9 in 9 organisms):
- Bos taurus (Bovine): NT5C2 (O46411)
- Dictyostelium discoideum (Social amoeba): nt5c2 (Q54XC1)
- Gallus gallus (Chicken): NT5C2 (Q5ZIZ4)
- Homo sapiens (Human): NT5C2 (P49902)
- Mus musculus (Mouse): Nt5c2 (Q3V1L4)
- Pongo abelii (Sumatran orangutan) (Pongo pygmaeus abelii): NT5C2 (Q5RA22)
- Rattus norvegicus (Rat): Nt5c2 (D3ZMY7)
- Xenopus laevis (African clawed frog): nt5c2 (Q6DKB0)
- Xenopus tropicalis (Western clawed frog) (Silurana tropicalis): nt5c2 (Q5EBF1)

This is EC 2.7.1.77, nucleoside phosphotransferase.
Class: Transferases (EC 2.-.-.-) > Transferring phosphorus-containing groups (EC 2.7.-.-) > Phosphotransferases with an alcohol group as acceptor (EC 2.7.1.-)
Comments:
- Phenyl phosphate and nucleoside 3'-phosphates can act as donors, although not so well as nucleoside 5'-phosphates.
- Nucleosides as well as 2'-deoxyribonucleosides can act as acceptors.
